Organism: Mus musculus
Source: iPTMnet
Note: the organism is that of the substrates

Substrates (phosphorylation sites) (1):
- Ctnnb1 (catenin beta 1): S45 (RLIMS-P); PMID 17053159

Enzyme: Csnk1e
